FASL-FAS interaction leading to apoptosis (human)
Organism: Homo sapiens
Type: Gene Ontology causal activity model
Gene products: CASP8, FADD, FAS, FASLG

Activities:
1. cytokine activity, enabled by FASLG [PMID 9333124]
   input: FAS [PMID 9333124]
   occurs in: extracellular region [PMID 9228058]
   part of: extrinsic apoptotic signaling pathway via death domain receptors [PMID 26582200]
   directly positively regulates (+) step 2 (FAS signaling receptor activity) [PMID 9333124]

2. signaling receptor activity, enabled by FAS [PMID 7533181]
   input: FADD [PMID 9184224]
   occurs in: plasma membrane [PMID 21625644]
   part of: extrinsic apoptotic signaling pathway via death domain receptors [PMID 9333124]
   directly positively regulates (+) step 3 (FADD protein-macromolecule adaptor activity) [PMID 7533181]

3. protein-macromolecule adaptor activity, enabled by FADD [PMID 16762833]
   input: CASP8 [PMID 16762833]
   occurs in: cytoplasm [PMID 22510408]
   part of: extrinsic apoptotic signaling pathway via death domain receptors [PMID 9184224]
   directly positively regulates (+) step 4 (CASP8 cysteine-type endopeptidase activity) [PMID 16762833]

4. cysteine-type endopeptidase activity, enabled by CASP8 [PMID 16920334]
   occurs in: cytoplasm [PMID 17167422]
   part of: extrinsic apoptotic signaling pathway via death domain receptors [PMID 9184224]